Relations of Homo sapiens OR5L2 in Comparative Toxicogenomics Database, through Pathway Commons

OR5L2 is affected by copper(II) oxide [PMID 22077320].